MNXR196180: all-trans-nonaprenyl-diphosphate:homogentisate nonaprenyltransferase (decarboxylating)

Reaction: diphosphate (MNXM11) + 2-Methyl-6-solanyl-1,4-benzoquinol (MNXM1370219) + CO2 (MNXM13) = H(+) (MNXM1) + homogentisate (MNXM345) + all-trans-nonaprenyl diphosphate (MNXM741170)
Mass and charge balanced.
Compounds:
- diphosphate (MNXM11; chebi:33019), HO7P2, charge -3, SMILES [H]OP(=O)([O-])OP(=O)([O-])[O-]
- 2-Methyl-6-solanyl-1,4-benzoquinol (MNXM1370219; keggC:C17570), C52H80O2, charge 0, SMILES CC(C)=CCC/C(C)=C/CC/C(C)=C/CC/C(C)=C/CC/C(C)=C/CC/C(C)=C/CC/C(C)=C/CC/C(C)=C/CC/C(C)=C/CC1=C(O)C(C)=CC(O)=C1
- CO2 (MNXM13; chebi:16526), CO2, charge 0, SMILES O=C=O
- H(+) (MNXM1; mnx:PROTON), H, charge 1, SMILES [H+]
- homogentisate (MNXM345; chebi:16169), C8H7O4, charge -1, SMILES O=C([O-])CC1=CC(O)=CC=C1O
- all-trans-nonaprenyl diphosphate (MNXM741170; chebi:58391), C45H73O7P2, charge -3, SMILES CC(C)=CCC/C(C)=C/CC/C(C)=C/CC/C(C)=C/CC/C(C)=C/CC/C(C)=C/CC/C(C)=C/CC/C(C)=C/CC/C(C)=C/COP(=O)([O-])OP(=O)([O-])[O-]
EC numbers: 2.5.1.117 (homogentisate solanesyltransferase)

The same reaction in each source database:
- KEGG R08782 (all-trans-nonaprenyl-diphosphate:homogentisate nonaprenyltransferase (decarboxylating)): Homogentisate + all-trans-Nonaprenyl diphosphate <=> 2-Methyl-6-solanyl-1,4-benzoquinol + Diphosphate + CO2
